D-Hamamelose (cpd01309) in ModelSEED biochemistry

formula C6H12O6, charge 0, mass 180.0; SMILES OC[C@]1(O)C(O)OC[C@@H](O)[C@H]1O; InChIKey LPZIZDWZKIXVRZ-DUVQVXGLSA-N

KEGG C01906; MetaCyc D-HAMAMELOSE

Consumed in:
- ATP + D-Hamamelose <=> ADP + H+ + D-Hamamelose 2(1)-phosphate (rxn02673, EC 2.7.1.102)
- ATP + D-Hamamelose <=> ADP + H+ + D-hamamelose 2'-phosphate (rxn19883, EC 2.7.1.102)